terpendole F (cpd35169) in ModelSEED biochemistry

formula C28H39NO4, charge 0, mass 453.62; SMILES CC(C)(O)[C@@H]1C[C@@H](O)[C@]2(CO)[C@H](CC[C@@]3(C)[C@H]2CC[C@H]2Cc4c([nH]c5ccccc45)[C@@]23C)O1; InChIKey WJKJBBVBVFTCQK-KYYKPQATSA-N

MetaCyc CPD-17192

Formed in:
- O2 + Reduced flavin + Terpendole E <=> H2O + H+ + Flavin + terpendole F (rxn46401)
Consumed in:
- O2 + Reduced flavin + terpendole F <=> 2 H2O + H+ + Flavin + Terpendole G (rxn44319)